3-dimethylaminopropylamine
Homo sapiens, Comparative Toxicogenomics Database, MeSH C012928

3-dimethylaminopropylamine results in increased expression of mRNA:
- AKR1C2, HMOX1, MAFF, MT2A, NQO1 (PMID 20491607)
